MNXR184629: reaction in the MetaNetX namespace

Reaction: an [RNA 3'-phosphate cyclase]-Ntau-(5'-adenylyl)-L-histidine (MNXM164527) + 2 H(+) (MNXM1) + 3-Prime-Phosphate-Terminated-RNAs (MNXM728801) = Protein-Histidines (MNXM680853) + RNA-with-3-prime-pp-5-prime-A-cap (MNXM744272)
Mass and charge balanced.
Compounds:
- an [RNA 3'-phosphate cyclase]-Ntau-(5'-adenylyl)-L-histidine (MNXM164527; metacycM:RNA-3-prime-P-cyclase-L-His-adenylate), C16H18N8O7P*2, charge -1, SMILES [*]N[C@@H](CC1=CN(P(=O)([O-])OC[C@H]2O[C@@H](N3C=NC4=C(N)N=CN=C43)[C@H](O)[C@@H]2O)C=N1)C([*])=O
- H(+) (MNXM1; mnx:PROTON), H, charge 1, SMILES [H+]
- 3-Prime-Phosphate-Terminated-RNAs (MNXM728801; seedM:cpd22056), C5H7O10P2*2, charge -3, SMILES [*]OP(=O)([O-])OC[C@H]1O[C@@H]([*])[C@H](O)[C@@H]1OP(=O)([O-])[O-]
- Protein-Histidines (MNXM680853; seedM:cpd27934), C6H8N3O*2, charge 1, SMILES [*][NH2+][C@@H](CC1=CNC=N1)C([*])=O
- RNA-with-3-prime-pp-5-prime-A-cap (MNXM744272; seedM:cpd36638), C15H19N5O16P3*2, charge -3, SMILES [*]OP(=O)([O-])OC[C@H]1O[C@@H]([*])[C@H](O)[C@@H]1OP(=O)([O-])OP(=O)([O-])OC[C@H]1O[C@@H](N2C=NC3=C(N)N=CN=C32)[C@H](O)[C@@H]1O

The same reaction in each source database:
- ModelSEED rxn42472: H+ + 3-Prime-Phosphate-Terminated-RNAs + RNA-3-prime-P-cyclase-L-His-adenylate = Protein-Histidines + RNA-with-3-prime-pp-5-prime-A-cap
